Organism: Bacillus cereus (strain B4264)

Sub-pathway: GMP from XMP (L-Gln route)
Step 1 of 1: GMP synthase [glutamine-hydrolyzing], gene guaA (BCB4264_A0300), UniProt B7H4Q8, EC 6.3.5.2
  XMP + L-glutamine + ATP + H2O = GMP + L-glutamate + AMP + diphosphate + 2 H(+) [RHEA:11680]
  Evidence for the pathway: by sequence model

Pathway: GMP biosynthesis (purine metabolism) in Bacillus cereus (strain B4264).
